Iodotyrosine deiodinase (IYD) inhibition leading to altered amphibian metamorphosis
Adverse outcome pathway 188, AOP-Wiki. Short name: IYD inhib alters metamorphosis

Abstract:
This putative adverse outcome pathway describes the linkage between inhibition of iodotyrosine deiodinase (dehalogenase, IYD) and altered amphibian metamorphosis. Initial development of this AOP is based largely on IYD literature of clinical evidence in humans, rat model experiments, and biochemical and genetic analyses. The enzyme IYD catalyzes the recycling of iodide from the byproducts of thyroid hormone (TH) synthesis [monoiodotyrosine (MIT) and diiodotyrosine (DIT)] within the thyroid gland as well as other organs, including liver and kidney. IYD protects against excretion of critical iodide and promotes accumulation of iodide in thyroid follicular cells for TH synthesis, which is especially critical for low iodine diets and low iodine environments (including most freshwater ecosystems). Therefore, failure or chemical inhibition of IYD could reduce TH synthesis, resulting in TH insufficiency in tissues and subsequent altered development. Failure of this enzyme in humans, due to mutations in the IYD gene (DEHAL1), has been shown to have negative developmental consequences, including hypothyroidism, goiter, and mental retardation. In rat exposures with suspected IYD inhibitors, serum T4 and T3 were reduced, thyroid gland size and TSH increased, and weight gain was reduced. Additionally, IYD has been shown to be a potential chemical target for thyroid axis disruption through in vitro inhibition assays with polychlorinated biphenyls, polybrominated diphenyl ethers, agrichemicals, antiparasitics, pharmaceuticals, and food colorants. This molecular initiating event, inhibition of IYD, may have broad taxonomic applicability; IYD genes are highly conserved across a wide range of multicellular organisms with evidence that iodide salvage is important for many species.

Events in order:
1. Molecular initiating event: Inhibition, Iodotyrosine deiodinase (IYD) [molecular level]
2. Key event: Decrease of Thyroidal iodide [cellular level]
3. Key event: Thyroid hormone synthesis, Decreased [cellular level]
4. Key event: Thyroxine (T4) in serum, Decreased [tissue level]
5. Adverse outcome: Altered, Amphibian metamorphosis [organ level]

Causal links:
- Inhibition, Iodotyrosine deiodinase (IYD) leads to Decrease of Thyroidal iodide (adjacent, evidence low, quantitative understanding low)
- Decrease of Thyroidal iodide leads to Thyroid hormone synthesis, Decreased (adjacent, evidence high, quantitative understanding moderate)
- Thyroid hormone synthesis, Decreased leads to Thyroxine (T4) in serum, Decreased (adjacent, evidence high, quantitative understanding high)
- Inhibition, Iodotyrosine deiodinase (IYD) leads to Thyroxine (T4) in serum, Decreased (non-adjacent, evidence moderate, quantitative understanding moderate)
- Thyroxine (T4) in serum, Decreased leads to Altered, Amphibian metamorphosis (non-adjacent, evidence high, quantitative understanding high)

Taxa (evidence): African clawed frog (low)
Life stages: Development (high)
Sex: Unspecific (high)

Regulatory relevance (Altered, Amphibian metamorphosis):
Altered metamorphosis is a critical apical endpoint evaluated as part of regulatory test guideline studies (OECD, 2009, 2015; US EPA 2009, 2015). Measurable effects on metamorphic rates can be an indication of endocrine disruption, and more specifically thyroid disruption, due to the requirement of thyroid hormone for amphibians to undergo metamorphosis. Although this outcome is evaluated at the level of the individual organism, delayed or arrested metamorphosis can have implications toward population-level effects; however, significant effects on metamorphic rates are typically considered in a weight-of-evidence evaluation to determine a chemical's potential to cause thyroid disruption.

References:
Afink, G.; Kulik, W.; Overmars, H.; de Randamie, J.; Veenboer, T.; van Cruchten, A.; Craen, M.; Ris-Stalpers, C. (2008). Molecular characterization of iodotyrosine dehalogenase deficiency in patients with hypothyroidism. Journal of Clinical Endocrinology and Metabolism, 93, 4894-4901.
Fujimoto, K.; Matsuura, K.; Das, B.; Fu, L.; Shi, Y-B. (2012). Direct activation of Xenopus iodotyrosine deiodinase by thyroid hormone receptor in the remodeling intestine during amphibian metamorphosis. Endocrinology, 153, 5082-5089.
Gaupale, T.; Mathi, A.; Ravikuma, A.; Bhargave, S. (2009). Localization and enzyme activity Iodotyrosine dehalogenase 1 during metamorphosis of frog Microhyla ornata. Trends in Comparative Endocrinology and Neurobiology, 1163, 402-406.
Green, W.L. (1971). Effects of 3-nitro-L-tyrosine on thyroid function in the rat: an experimental model for the dehalogenase defect. The Journal of Clinical Investigation, 50, 2474-2484.
Moreno, J.; Klootwijk, W.; van Toor, H.; Pinto, G.; D’Alessandro, M.; Leger, A.; Goudie, D.; Polak, M.; Gruters, A.; Visser, T. (2008). Mutations in the iodotyrosine deiodinase gene and hypothyroidism. The New England Journal of Medicine, 358, 1811-1818
Meinhold, H.; Buchholz, R. (1983). Effects of iodotyrosine deiodinase inhibition on serum concentrations and turnover of diiodotyrosine (DIT) and thyrosine (T4) in the rat. Acta endocrinologica, 103, 521-527.
Phatarphekar, A.; Buss, J.; Rokita, S. (2014). Iodotyrosine deiosinase: a unique flavoprotein present in organisms of diverse phyla. Molecular Biosystems, 10, 86-92.
Shimizu, R.; Yamaguchi, M.; Uramaru, N.; Kuroki, H.; Ohta, S.; Kitamura, S.; Sugihara, K. (2013). Structure-activity relationships of 44 halogenated compounds for iodotyrosine deiodinase-inhibitory activity. Toxicology, 314, 22-29.